Rhodoquinones (cpd36901) in ModelSEED biochemistry

formula C13H16NO3R, charge 0; SMILES *C/C(C)=C/C=c1\c(O)c(OC)c(N)c(O)c1=C

Synonyms: a rhodoquinone

MetaCyc Rhodoquinones

Formed in:
- Fumarate + Rhodoquinols <=> Succinate + Rhodoquinones (rxn41190, EC 1.3.5.4)
Consumed in:
- 2 H+ + 2 e- + Rhodoquinones <=> Rhodoquinols (rxn43466)
- Succinate [inside] + Rhodoquinones [outside] <=> Fumarate [inside] + Rhodoquinols [outside] (rxn58821)
- 2 H+ [inside] + 2 e- [outside] + Rhodoquinones [outside] <=> Rhodoquinols [outside] (rxn59175)